Pathway figure: Oncogenic role of HIF-1A/miR-182-5p/ZFP36L1 signaling pathway in nasopharyngeal carcinoma
Paper: The oncogenic role of HIF-1α/miR-182-5p/ZFP36L1 signaling pathway in nasopharyngeal carcinoma. Gang Wang, et al. Cancer Cell Int. 2021;21:462. PMC8406720, F7
Text mining of the figure suggests these Homo sapiens genes: NPC1, HIF1A, SETD2, ARNT, ZFP36L1, UTS2R, SLC14A2

Caption: The proposed model for the HIF-1α/miR-182-5p/ZFP36L1 signaling in NPC tumorigenesis and metastasis. Overexpression of miR-182-5p, the direct target of HIF-1α, results in down-regulation of ZFP36L1 and consequently promotes NPC progression
